Lysine metabolism in Saccharomyces cerevisiae S288C
Subsystem of OptFlux repository model iIN800, a genome-scale metabolic model of Saccharomyces cerevisiae S288C. It holds 9 reactions and 5 genes.

1. 2-methylcitrate dehydratase, EC 4.2.1.79
   homocitrate_C7H10O7 <-> but-1-ene-1,2,4-tricarboxylate_C7H8O6  (mitochondria)

2. Homoaconitase, mitochondrial, EC 4.2.1.36
   homoisocitrate_C7H10O7 <-> but-1-ene-1,2,4-tricarboxylate_C7H8O6  (mitochondria)
   Genes: LYS4

3. Homoisocitrate dehydrogenase, mitochondrial, EC 1.1.1.87
   NAD(+)_C21H27N7O14P2 + homoisocitrate_C7H10O7 <-> CO2_CO2 + 2-oxoadipate_C6H8O5 + NADH_C21H29N7O14P2  (mitochondria)
   Genes: LYS12

4. Non-enzymatic reaction
   oxaloglutarate_C7H8O7 <-> CO2_CO2 + 2-oxoadipate_C6H8O5  (mitochondria)

5. 2-aminoadipate transaminase, EC 2.6.1.39
   2-oxoadipate_C6H8O5 + L-glutamate_C5H9NO4 <-> L-2-aminoadipate_C6H11NO4 + 2-oxoglutarate_C5H6O5  (cytosol)

6. L-aminoadipate-semialdehyde dehydrogenase, EC 1.2.1.31
   L-2-aminoadipate_C6H11NO4 + NADPH_C21H30N7O17P3 + ATP_C10H16N5O13P3 -> AMP_C10H14N5O7P + L-2-aminoadipate 6-semialdehyde_C6H11NO3 + diphosphate_H4O7P2 + NADP(+)_C21H28N7O17P3  (cytosol)
   Genes: LYS2

7. Saccharopine dehydrogenase [NADP+, L-glutamate-forming], EC 1.5.1.10
   L-2-aminoadipate 6-semialdehyde_C6H11NO3 + NADPH_C21H30N7O17P3 + L-glutamate_C5H9NO4 <-> L-saccharopine_C11H20N2O6 + NADP(+)_C21H28N7O17P3  (cytosol)
   Genes: LYS9

8. Saccharopine dehydrogenase [NAD+, L-lysine-forming], EC 1.5.1.7
   NAD(+)_C21H27N7O14P2 + L-saccharopine_C11H20N2O6 <-> L-lysine_C6H14N2O2 + NADH_C21H29N7O14P2 + 2-oxoglutarate_C5H6O5  (cytosol)
   Genes: LYS1

9. L-aminoadipate-semialdehyde dehydrogenase, EC 1.2.1.31
   NADH_C21H29N7O14P2 + L-2-aminoadipate_C6H11NO4 + ATP_C10H16N5O13P3 -> AMP_C10H14N5O7P + NAD(+)_C21H27N7O14P2 + L-2-aminoadipate 6-semialdehyde_C6H11NO3 + diphosphate_H4O7P2  (cytosol)
   Genes: LYS2

Genes: LYS12, LYS9, LYS4, LYS1, LYS2